OptFlux repository model iVS941: Cofactor and Prosthetic Group Biosynthesis
Organism: Methanosarcina acetivorans C2A
48 reactions and 45 genes.
The model file names no subsystems; reactions are grouped by the subsystem or pathway that their identifiers have in BiGG, VMH, KEGG or MetaCyc, so a group may be only a fragment of its pathway.

1. Adenosyl cobinamide phosphate guanyltransferase, EC 2.7.7.62
   Adenosyl cobinamide phosphate + GTP + H → Adenosine GDP cobinamide + Diphosphate  (cytosol)
   Genes: MA_RS04870

2. adenosylcobyric acid synthase glutamine hydrolysing, EC 6.3.5.10
   Adenosyl cobyrinate diamide + 4 ATP + 4 L Glutamine + 4 H2O → adenosyl cobyric acid + 4 ADP + 4 L Glutamate + 4 H + 4 Phosphate  (cytosol)
   Genes: MA_RS16955

3. dihydrofolate synthase, EC 6.3.2.12, 6.3.2.17
   ATP + Dihydropteroate + L Glutamate → ADP + 7 8 Dihydrofolate + H + Phosphate  (cytosol)
   Genes: MA_RS09490 or MA_RS23685

4. dihydrofolate reductase, EC 1.5.1.3
   7 8 Dihydrofolate + H + Nicotinamide adenine dinucleotide phosphate reduced ⇌ Nicotinamide adenine dinucleotide phosphate + 5 6 7 8 Tetrahydrofolate  (cytosol)

5. Glutamyl tRNA synthetase, EC 6.1.1, 6.1.1.17, 6.1.1.24
   ATP + L Glutamate + tRNA Glu R → AMP + L Glutamyl tRNA Glu + Diphosphate  (cytosol)
   Genes: MA_RS03080

6. glutamyl tRNA reductase, EC 1.2.1.70
   L Glutamyl tRNA Glu + H + Nicotinamide adenine dinucleotide phosphate reduced → L Glutamate 1 semialdehyde + Nicotinamide adenine dinucleotide phosphate + tRNA Glu R  (cytosol)
   Genes: hemA

7. aspartate 1 decarboxylase, EC 4.1.1.11, 4.1.1.15
   L Aspartate + H → beta Alanine + CO2  (cytosol)
   Genes: mfnA or gad

8. pantothenate synthase, EC 6.3.2.1
   beta Alanine + ATP + R Pantoate → AMP + H + R Pantothenate + Diphosphate  (cytosol)
   Genes: MA_RS06635

9. pantothenate kinase, EC 2.7.1.33
   ATP + R Pantothenate → D 4 Phosphopantothenate + ADP + H  (cytosol)
   Genes: MA_RS06640

10. phosphopantothenate cysteine ligase, EC 6.3.2.5
   D 4 Phosphopantothenate + CTP + L Cysteine → N R 4 Phosphopantothenoyl L cysteine + CMP + H + Diphosphate  (cytosol)
   Genes: coaBC

11. phosphopantothenoylcysteine decarboxylase, EC 4.1.1.36
   N R 4 Phosphopantothenoyl L cysteine + H → CO2 + Pantetheine 4 phosphate  (cytosol)
   Genes: coaBC

12. pantetheine phosphate adenylyltransferase, EC 2.7.7.3
   ATP + H + Pantetheine 4 phosphate → Dephospho CoA + Diphosphate  (cytosol)
   Genes: MA_RS18520

13. dephospho CoA kinase, EC 2.7.1.24
   ATP + Dephospho CoA → ADP + Coenzyme A + H  (cytosol)
   Genes: MA_RS24305

14. biotin synthase, EC 2.8.1.6
   Dethiobiotin + 2 Sulfur S ⇌ Biotin + Hydrogen sulfide  (cytosol)
   Genes: pylB

15. Cobinamide adenyltransferase, EC 2.5.1.17
   ATP + Cobinamide + H ⇌ Adenosyl cobinamide + Inorganic triphosphate  (cytosol)
   Genes: MA_RS10825

16. precorrin 2 C20 methyltransferase, EC 2.1.1.151
   S Adenosyl L methionine + cobalt precorrin 2 → S Adenosyl L homocysteine + cobalt precorrin 3 + H  (cytosol)
   Genes: MA_RS22255

17. precorrin 3B C17 methyltransferase, EC 2.1.1.131
   S Adenosyl L methionine + cobalt precorrin 3 → S Adenosyl L homocysteine + cobalt precorrin 4  (cytosol)
   Genes: cobJ

18. precorrin 6A reductase, EC 1.3.1.54
   cobalt precorrin 6 + H + Nicotinamide adenine dinucleotide phosphate reduced → cobalt dihydro precorrin 6 + Nicotinamide adenine dinucleotide phosphate  (cytosol)

19. 3 4 Dihydroxy 2 butanone 4 phosphate synthase, EC 4.1.99.12
   D Ribulose 5 phosphate → 3 4 dihydroxy 2 butanone 4 phosphate + Formate + H  (cytosol)
   Genes: ribB

20. riboflavin synthase, EC 2.5.1.78, 2.5.1.9
   4 1 D Ribitylamino 5 aminouracil + 3 4 dihydroxy 2 butanone 4 phosphate → 6 7 Dimethyl 8 1 D ribityl lumazine + 2 H2O + Phosphate  (cytosol)
   Genes: ribC and ribH

21. riboflavin synthase, EC 2.5.1.9
   2 6 7 Dimethyl 8 1 D ribityl lumazine → 4 1 D Ribitylamino 5 aminouracil + Riboflavin  (cytosol)
   Genes: ribC and ribH

22. dimethylallyltranstransferase, EC 2.5.1.1
   Dimethylallyl diphosphate + Isopentenyl diphosphate → Geranyl diphosphate + Diphosphate  (cytosol)
   Genes: MA_RS03185

23. geranyltranstransferase, EC 2.5.1.10
   Geranyl diphosphate + Isopentenyl diphosphate → Farnesyl diphosphate + Diphosphate  (cytosol)
   Genes: MA_RS09525 or MA_RS03185 or MA_RS23015 or uppS

24. Dihydroneopterin monophosphate dephosphorylase, EC 3.6.1, 3.6.1.-
   Dihydroneopterin monophosphate + H2O → Dihydroneopterin + Phosphate  (cytosol)

25. glutathione oxidoreductase, EC 1.8.1.7
   Oxidized glutathione + H + Nicotinamide adenine dinucleotide phosphate reduced ⇌ 2 Reduced glutathione + Nicotinamide adenine dinucleotide phosphate  (cytosol)
   Genes: MA_RS05330 or MA_RS08565 or MA_RS20935

26. hydroxyethylthiazole kinase, EC 2.7.1.50
   4 Methyl 5 2 hydroxyethyl thiazole + ATP → 4 Methyl 5 2 phosphoethyl thiazole + ADP + H  (cytosol)
   Genes: thiM

27. thiamine phosphate diphosphorylase, EC 2.5.1.3
   2 Methyl 4 amino 5 hydroxymethylpyrimidine diphosphate + 4 Methyl 5 2 phosphoethyl thiazole + H → Diphosphate + Thiamin monophosphate  (cytosol)
   Genes: thiE

28. hydroxymethylpyrimidine kinase ATP, EC 2.7.1.49
   4 Amino 5 hydroxymethyl 2 methylpyrimidine + ATP → 4 Amino 2 methyl 5 phosphomethylpyrimidine + ADP + H  (cytosol)
   Genes: thiD

29. phosphomethylpyrimidine kinase, EC 2.7.4.7
   4 Amino 2 methyl 5 phosphomethylpyrimidine + ATP → 2 Methyl 4 amino 5 hydroxymethylpyrimidine diphosphate + ADP  (cytosol)
   Genes: thiD

30. 6 hydroxymethyl dihydropterin pyrophosphokinase, EC 2.7.6.3
   6 hydroxymethyl dihydropterin + ATP → 6 hydroxymethyl dihydropterin pyrophosphate + AMP + H  (cytosol)

31. dihydropteroate synthase, EC 2.5.1.15
   4 Aminobenzoate + 6 hydroxymethyl dihydropterin pyrophosphate → Dihydropteroate + Diphosphate  (cytosol)
   Genes: MA_RS10145 or folP

32. 3 methyl 2 oxobutanoate hydroxymethyltransferase, EC 2.1.2.11
   3 Methyl 2 oxobutanoate + H2O + 5 10 Methylenetetrahydrofolate → 2 Dehydropantoate + 5 6 7 8 Tetrahydrofolate  (cytosol)

33. 2 dehydropantoate 2 reductase, EC 1.1.1.169
   2 Dehydropantoate + H + Nicotinamide adenine dinucleotide phosphate reduced → Nicotinamide adenine dinucleotide phosphate + R Pantoate  (cytosol)

34. NAD kinase, EC 2.7.1.23
   ATP + Nicotinamide adenine dinucleotide → ADP + H + Nicotinamide adenine dinucleotide phosphate  (cytosol)
   Genes: MA_RS17450

35. NAD synthase nh3, EC 6.3.1.5, 6.3.5.1
   ATP + Deamino NAD + Ammonium → AMP + H + Nicotinamide adenine dinucleotide + Diphosphate  (cytosol)
   Genes: nadE or nadE or MA_RS18420

36. nicotinamide nucleotide adenylyltransferase, EC 2.7.7.1, 2.7.7.18
   ATP + H + NMN → Nicotinamide adenine dinucleotide + Diphosphate  (cytosol)
   Genes: MA_RS19440

37. pyrimidine phosphatase, EC 3.1.3.-, 3.1.3.104
   5 Amino 6 5 phosphoribitylamino uracil + H2O → 4 1 D Ribitylamino 5 aminouracil + Phosphate  (cytosol)

38. porphobilinogen synthase, EC 4.2.1.24
   2 5 Amino 4 oxopentanoate → H + 2 H2O + Porphobilinogen  (cytosol)
   Genes: hemB

39. hydroxymethylbilane synthase, EC 2.5.1.61, 4.3.1.8
   H2O + 4 Porphobilinogen → Hydroxymethylbilane + 4 Ammonium  (cytosol)
   Genes: hemC

40. uroporphyrinogen III synthase, EC 4.2.1.75
   Hydroxymethylbilane → H2O + Uroporphyrinogen III  (cytosol)
   Genes: MA_RS15890

41. uroporphyrinogen methyltransferase, EC 2.1.1.107
   2 S Adenosyl L methionine + Uroporphyrinogen III → 2 S Adenosyl L homocysteine + dihydrosirohydrochlorin + H  (cytosol)
   Genes: cobA and MA_RS03025

42. sirohydrochlorin dehydrogenase NAD, EC 1.3.1.76
   dihydrosirohydrochlorin + Nicotinamide adenine dinucleotide → H + Nicotinamide adenine dinucleotide reduced + sirohydrochlorin  (cytosol)
   Genes: cobA and MA_RS03025

43. sirohydrochlorin ferrochetalase, EC 4.99.1.4
   Fe2 + sirohydrochlorin → 3 H + Siroheme  (cytosol)
   Genes: cobA and MA_RS03025

44. quinolinate synthase, EC 2.5.1.72
   Dihydroxyacetone phosphate + Iminoaspartate → 2 H2O + Phosphate + Quinolinate  (cytosol)
   Genes: nadA or nadA

45. nicotinate nucleotide diphosphorylase carboxylating, EC 2.4.2.19
   2 H + 5 Phospho alpha D ribose 1 diphosphate + Quinolinate → CO2 + Nicotinate D ribonucleotide + Diphosphate  (cytosol)
   Genes: MA_RS01710

46. thiazole phosphate synthesis
   ATP + L Cysteine + 1 deoxy D xylulose 5 phosphate + L Tyrosine → 4 Hydroxy benzyl alcohol + 4 Methyl 5 2 phosphoethyl thiazole + L Alanine + AMP + CO2 + H + H2O + Diphosphate  (cytosol)
   Genes: MA_RS01360 and thiI

47. 8 amino 7 oxononanoate synthase, EC 2.3.1.47
   L Alanine + H + Pimeloyl CoA ⇌ 8 Amino 7 oxononanoate + CO2 + Coenzyme A  (cytosol)

48. adenosylmethionine 8 amino 7 oxononanoate transaminase, EC 2.6.1.62
   8 Amino 7 oxononanoate + S Adenosyl L methionine ⇌ S Adenosyl 4 methylthio 2 oxobutanoate + 7 8 Diaminononanoate  (cytosol)